Pathway figure: Proposed deglycosylated metabolic pathway of Panax ginseng saponins by rat intestinal microflora
Paper: Biotransformation of Panax ginseng extract by rat intestinal microflora: identification and quantification of metabolites using liquid chromatography-tandem mass spectrometry. Wei-Wei Dong, et al. J Ginseng Res. 2017 Oct;41(4):540-547. PMC5628354, F5
Candidate Homo sapiens genes, from OCR of the figure and alias matching: RB1, F2, ARAF

Caption: Proposed deglycosylated metabolic pathway of Panax ginseng saponins by rat intestinal microflora. (A) protopanaxadiol (PPD)-type ginsenosides metabolized by rat intestinal microflora; (B) protopanaxatriol (PPT)-type ginsenosides metabolized by rat intestinal microflora.
